Organism: Bos taurus
Type: enzyme
EC: 3.2.1.35
General function: Involved in hyalurononglucosaminidase activity
Specific function: May have a role in promoting tumor progression. May block the TGFB1-enhanced cell growth (By similarity).

## Associated metabolites
D-Glucuronic acid; Beta-N-Acetylglucosamine; Hyaluronan

Protein: Hyaluronidase-1 (gene HYAL1, UniProt Q5E985, BMDBP00425)